A compound

## Properties
* Formula: C5H4NOSR

## Reactions
* Pyrrole-2-carbonyl-[pcp] + Acyl-carrier protein <=> this compound + Peptidyl-carrier protein (R11665, EC 2.3.1.-)
* this compound + Malonyl-CoA + L-Serine <=> 4-Hydroxy-2,2'-bipyrrole-5-methanol + CoA + Acyl-carrier protein + 2 CO2 + H2O (R11667)

## Pathways
* Prodigiosin biosynthesis (map00333)
* Metabolic pathways (map01100)
* Biosynthesis of secondary metabolites (map01110)

## Modules
* Prodigiosin biosynthesis, L-proline => prodigiosin (M00837)
* Undecylprodigiosin biosynthesis, L-proline => undecylprodigiosin (M00838)

This compound is Pyrrolyl-2-carboxyl-S-[acyl-carrier protein].
KEGG compound C21567
Also called: Pyrrolyl-2-carboxyl-S-[acp]

## Comment
* Generic compound in reaction hierarchy
* R = acyl-carrier protein

## Cross-references
* PubChem: 340076548
